USP24 (ubiquitin specific peptidase 24)
Homo sapiens, PhosphoSitePlus regulatory sites

Protein type: DEUBIQUITINASE; EC 3.4.19.12; Protease; Ubiquitin-specific protease
UniProt: Q9UPU5

Modified sites with a known effect (3):
- S1616 phosphorylation: NSHSPAGsAAISQQD | function: protein degradation | process: cell cycle regulation | PMID 27991932
- S2047 phosphorylation: QRVSDQNsPVLPKKS | function: protein degradation | process: cell cycle regulation | PMID 27991932
- S2604 phosphorylation: HLQQGSEsPMMIGEL | function: protein degradation | process: cell cycle regulation | PMID 27991932
